Caption: Proposed model of NF-κB and GR-regulated miRNAs in the treatment of muscular dystrophy. In DMD, inflammatory signaling promotes the chronic activation of NF-κB. This, in turn, activates NF-κB gene targets, including miRNAs that regulate the expression of proteins in the NF-κB signaling pathway, creating a chronic inflammatory feedback loop. Here we show that the NF-κB-regulated miRNAs miR-142-3p, miR-142-5p, miR-146a, miR-301a, miR-455-3p, miR-455-5p, miR-497, and miR-652 are all elevated in dystrophic muscle. These NF-κB-regulated miRNAs are all effectively decreased by both vamorolone (Vam) and prednisone (Pred) treatment, via the GR. miR-324-3p, a miRNA that activates NF-κB in a positive feedback loop, is also decreased by both drugs. Acting through a separate pathway which can be selectively avoided by dissociative steroid chemistries, prednisone also directly causes GR-mediated transactivation of gene transcription. This results in elevated levels of a miRNA cluster located on chromosome 14q32. These microRNAs are associated with steroid side effects such as insulin resistance, hypertension, stress, and mood disturbances. Blue lines, pathways affected by vamorolone; red lines, pathways affected by prednisolone. DMD, Duchenne muscular dystrophy; GR, glucocorticoid receptor.
Paper: Muscle miRNAome shows suppression of chronic inflammatory miRNAs with both prednisone and vamorolone. Alyson A. Fiorillo, et al. Physiol Genomics. 2018 Sep 1;50(9):735-745. PMC6172612, F5
Pathway figure: Proposed model of NFKB and GR-regulated miRNAs in the treatment of muscular dystrophy
